D-myo-inositol (1,4,5,6)-tetrakisphosphate biosynthesis

Organism: Homo sapiens
Source: HumanCyc 17.1

Reaction steps:
1. D-myo-inositol (1,3,4)-trisphosphate + ATP => D-myo-inositol (1,3,4,6)-tetrakisphosphate + ADP + H+ (EC 2.7.1.159; 2.7.1.133-RXN)
   enzyme: inositol 1,3,4-triphosphate 6 kinase, encoded by ITPK1; evidence: experimental, PMID 11042108. Note: This enzyme was originally purified from calf brain as inositol 1,3,4-trisphosphate 5/6-kinase, and a cDNA encoding the enzyme was isolated at the time [PMID 8662638]. Homologous human cDNAs were obtained from brain and breast cDNA libraries, and it was shown that the enzyme also phosphorylates (and inactivates) the second messenger D-myo-inositol (3,4,5,6)-tetrakisphosphate [PMID 11042108]. The gene was cloned and expressed in E. coli, and the recombinant protein was purified and characterized. Kinetic data suggested that D-myo-inositol (3,4,5,6)-tetrakisphosphate and D-myo-inositol (1,3,4)-trisphosphate compete for phosphorylation in vivo [PMID 11042108]. D-myo-inositol (1,3,4)-trisphosphate actually acts in vivo as a specific regulator of cellular signaling by D-myo-inositol (3,4,5,6)-tetrakisphosphate [PMID 10383396]. A later study described several additionals functions for the enzyme, including a myo-inositol-1,3,4,5,6-pentakisphosphate 1-phosphatase activity. The authors acknowledged the fact that it is exceptional for a single enzyme to catalyze two opposing signaling reactions (1-kinase/1-phosphatase) under physiological conditions. D-myo-inositol (1,3,4)-trisphosphate was shown to be an activator of the 1-phosphatase activity. The enzyme also demonstrated a phosphomutase activity, catalyzing an exchange between D-myo-inositol (1,3,4,5)-tetrakisphosphate and D-myo-inositol (1,3,4,6)-tetrakisphosphate, and the control over whether the enzyme catalyzes kinase or phosphatase reaction appears to be complex, and not dictated by the ATP/ADP ratio. The enzyme was shown top be stereospecific, and does not accept D-myo-inositol (1,4,5,6)-tetrakisphosphate as a substrate [PMID 16376887].
2. D-myo-inositol (1,3,4,6)-tetrakisphosphate + ATP => D-myo-inositol (1,3,4,5,6)-pentakisphosphate + ADP + H+ (EC 2.7.1.140; 2.7.1.140-RXN)
   enzyme: inositol 1,3,4,6-tetrakisphosphate 5-kinase, encoded by IPMK; located in nuclear lumen; evidence: experimental, PMID 12223481. Note: A study of the metabolism of D-myo-inositol (1,3,4)-trisphosphate in the rat liver discovered several enzymes, including a kinase that phosphorylated D-myo-inositol (1,3,4,6)-tetrakisphosphate to D-myo-inositol 1,3,4,5,6-pentakisphosphate [PMID 2584198]. Using a consensus sequence in inositol phosphate kinases, a broad-specificity inositol kinase has been identified in rat and named inositol polyphosphate multikinase [PMID 11226235]. That enzyme, which is a homolog of the yeast inositol polyphosphate multikinase, was shown to catalyze the phosphorylation of D-myo-inositol (4,5)-bisphosphate, D-myo-inositol (1,4,5)-trisphosphate, and D-myo-inositol (1,3,4,5)-tetrakisphosphate. The enzyme could also form an inositol pyrophosphate [PMID 11226235]. An EST encoding the human homolog of the rat enzyme has been identified [PMID 12223481]. Northern blot analysis revealed two transcripts of ~6 and 4 kb which were expressed ubiquitously in all tissues tested; with highest expression in the liver, followed by skeletal muscle, placenta, and peripheral blood leukocytes. The human cDNA was expressed in E. coli and purified. The human enzyme was found to have a much narrower substrate range, and while it could still phosphorylate D-myo-inositol (1,4,5)-trisphosphate and D-myo-inositol (1,3,4,5)-tetrakisphosphate, its main substrate was shown to be D-myo-inositol (1,3,4,6)-tetrakisphosphate. The catalytic efficiency with this substrate was 43-fold greater than that with D-myo-inositol (1,3,4,5)-tetrakisphosphate. Even though the later is a substrate, the efficiency is so poor that the human gene was not able to rescue a yeast null mutant in G-11615. Thus, the enzyme is considered to be a 5'-kinase, whose in vivo substrate is D-myo-inositol (1,3,4,6)-tetrakisphosphate [PMID 12223481].
3. D-myo-inositol (1,3,4,5,6)-pentakisphosphate + H2O => phosphate + D-myo-inositol (1,4,5,6)-tetrakisphosphate (EC 3.1.3.-; RXN-10945)
   enzyme: inositol-1,3,4,5,6-pentakisphosphate 3-phosphatase, encoded by MINPP1; located in endoplasmic reticulum; evidence: experimental, PMID 7832765. Note: Multiple inositol polyphosphate phosphatase 1 removes phosphate groups from a variety of inositol polyphosphates that contain a minimum of four phosphates. It is the only enzyme known to hydrolyze the abundant metabolites phytate and inositol-pentakisphosphate. The enzyme from rat was shown to catabolize inositol hexakisphosphate without specificity towards a particular phosphate group. D-myo-inositol 1,3,4,5,6-pentakisphosphate was hydrolized to D-myo-inositol (1,4,5,6)-tetrakisphosphate, which was further dephosphorylated to D-myo-inositol (1,4,5)-trisphosphate [PMID 9359836]. The enzyme belongs to the histidine acid phosphatase family [PMID 9923613]. The human HS03025 gene was amplified from a cDNA library and characterized [PMID 10087200]. Recombinant, His-tagged enzyme was expressed in E. coli without its ER-targeting domain and purified [PMID 9923613]. The gene is highly expressed in growth plate chondrocytes transiting from proliferation to hypertrophy, indicating a potential role for the inositol polyphosphates in chondrocyte differentiation [PMID 9923613, 8660956, 9472008]. The HS03025 gene is located in chromosomal region 10q23.3, less than 1 Mb from the HS10404 gene, which encodes an enzyme with some functional overlap [PMID 10087200, 11297621]. More recently, the enzyme was shown to also catalyze the dephosphorylation of 2,3-diphospho-D-glycerate to 2-phospho-D-glycerate [PMID 18413611]. 2,3-diphospho-D-glycerate is an important regulator of oxygen release from erythrocytes (see Rapoport-Luebering glycolytic shunt).
   follows step 4
4. D-myo-inositol (1,4,5,6)-tetrakisphosphate + ATP => D-myo-inositol (1,3,4,5,6)-pentakisphosphate + ADP + H+ (EC 2.7.1.151; RXN-7162)
   enzyme: myo-inositol (1,4,5,6)-tetrakisphosphate 3-phosphatase, encoded by IPMK; located in nuclear lumen; evidence: experimental, PMID 16293229. Note: The recombinant human protein catalyze the conversion of D-myo-inositol (1,4,5,6)-tetrakisphosphate to D-myo-inositol 1,3,4,5,6-pentakisphosphate in vitro, with apparent Vmax of 42 nmol product formed/min/mg protein [PMID 16293229]. A study of the metabolism of D-myo-inositol (1,3,4)-trisphosphate in the rat liver discovered several enzymes, including a kinase that phosphorylated D-myo-inositol (1,3,4,6)-tetrakisphosphate to D-myo-inositol 1,3,4,5,6-pentakisphosphate [PMID 2584198]. Using a consensus sequence in inositol phosphate kinases, a broad-specificity inositol kinase has been identified in rat and named inositol polyphosphate multikinase [PMID 11226235]. That enzyme, which is a homolog of the yeast inositol polyphosphate multikinase, was shown to catalyze the phosphorylation of D-myo-inositol (4,5)-bisphosphate, D-myo-inositol (1,4,5)-trisphosphate, and D-myo-inositol (1,3,4,5)-tetrakisphosphate. The enzyme could also form an inositol pyrophosphate [PMID 11226235]. An EST encoding the human homolog of the rat enzyme has been identified [PMID 12223481]. Northern blot analysis revealed two transcripts of ~6 and 4 kb which were expressed ubiquitously in all tissues tested; with highest expression in the liver, followed by skeletal muscle, placenta, and peripheral blood leukocytes. The human cDNA was expressed in E. coli and purified. The human enzyme was found to have a much narrower substrate range, and while it could still phosphorylate D-myo-inositol (1,4,5)-trisphosphate and D-myo-inositol (1,3,4,5)-tetrakisphosphate, its main substrate was shown to be D-myo-inositol (1,3,4,6)-tetrakisphosphate. The catalytic efficiency with this substrate was 43-fold greater than that with D-myo-inositol (1,3,4,5)-tetrakisphosphate. Even though the later is a substrate, the efficiency is so poor that the human gene was not able to rescue a yeast null mutant in G-11615. Thus, the enzyme is considered to be a 5'-kinase, whose in vivo substrate is D-myo-inositol (1,3,4,6)-tetrakisphosphate [PMID 12223481].
   enzyme: Inositol polyphosphate multikinase, encoded by IPMK; located in nuclear lumen. Note: A study of the metabolism of D-myo-inositol (1,3,4)-trisphosphate in the rat liver discovered several enzymes, including a kinase that phosphorylated D-myo-inositol (1,3,4,6)-tetrakisphosphate to D-myo-inositol 1,3,4,5,6-pentakisphosphate [PMID 2584198]. Using a consensus sequence in inositol phosphate kinases, a broad-specificity inositol kinase has been identified in rat and named inositol polyphosphate multikinase [PMID 11226235]. That enzyme, which is a homolog of the yeast inositol polyphosphate multikinase, was shown to catalyze the phosphorylation of D-myo-inositol (4,5)-bisphosphate, D-myo-inositol (1,4,5)-trisphosphate, and D-myo-inositol (1,3,4,5)-tetrakisphosphate. The enzyme could also form an inositol pyrophosphate [PMID 11226235]. An EST encoding the human homolog of the rat enzyme has been identified [PMID 12223481]. Northern blot analysis revealed two transcripts of ~6 and 4 kb which were expressed ubiquitously in all tissues tested; with highest expression in the liver, followed by skeletal muscle, placenta, and peripheral blood leukocytes. The human cDNA was expressed in E. coli and purified. The human enzyme was found to have a much narrower substrate range, and while it could still phosphorylate D-myo-inositol (1,4,5)-trisphosphate and D-myo-inositol (1,3,4,5)-tetrakisphosphate, its main substrate was shown to be D-myo-inositol (1,3,4,6)-tetrakisphosphate. The catalytic efficiency with this substrate was 43-fold greater than that with D-myo-inositol (1,3,4,5)-tetrakisphosphate. Even though the later is a substrate, the efficiency is so poor that the human gene was not able to rescue a yeast null mutant in G-11615. Thus, the enzyme is considered to be a 5'-kinase, whose in vivo substrate is D-myo-inositol (1,3,4,6)-tetrakisphosphate [PMID 12223481].

Genes (3): ITPK1, IPMK, MINPP1

Identifier: PWY-6366
Synonyms: D-myo-inositol (1,4,5,6)-tetrakisphosphate biosynthesis
Pathway class: Cyclitol Biosynthesis
Evidence: computational, experimental
References: PMID 16293229

Summary:
Like several other inositol phosphates, D-myo-inositol (1,4,5,6)-tetrakisphosphate is a second messenger molecule that plays a critical role in cellular signaling [PMID 11457089]. At micromolar concentrations it inhibits IGF-1-induced thymidine incorporation in human breast cancer cells and thus prevents the ability of these cells to grow [PMID 10834940]. It is also involved in nuclear processes since it is required for gene regulation and may control gene expression [PMID 10720331]. D-myo-inositol 1,3,4,5,6-pentakisphosphate exists in most cells at micromolar concentrations, and is considered one of two major inositol phosphates in the cell (along with phytate). Unlike in yeast, where D-myo-inositol (1,4,5,6)-tetrakisphosphate is an intermediate in the biosynthesis of D-myo-inositol 1,3,4,5,6-pentakisphosphate and phytate, the human pathway proceeds via D-myo-inositol (1,3,4,6)-tetrakisphosphate, which is phosphorylated to D-myo-inositol 1,3,4,5,6-pentakisphosphate by inositol 1,3,4,6-tetrakisphosphate 5-kinase (see 1D-myo-inositol hexakisphosphate biosynthesis II (mammalian)) [PMID 15531582]. That enzyme has a clear preference for D-myo-inositol (1,3,4,6)-tetrakisphosphate over D-myo-inositol (1,3,4,5)-tetrakisphosphate [PMID 12223481]. Multiple biochemical evidence suggests that the major source for D-myo-inositol (1,3,4,5)-tetrakisphosphate in human is the dephosphorylation of D-myo-inositol 1,3,4,5,6-pentakisphosphate, catalyzed by multiple inositol polyphosphate phosphatase 1 [PMID 1328236, 9359836]. Once formed, it can be deactivated by its conversion back to the petakisphosphate form by inositol 1,3,4,6-tetrakisphosphate 5-kinase, despite the lower affinity of this enzyme towards D-myo-inositol (1,3,4,5)-tetrakisphosphate [PMID 16293229]. This pathway is manipulated by the pathogen Salmonella enterica. Upon infection, the bacterium introduces the virulence factor G-11620 into the gastrointestinal cell. SopB is an inositol phosphatase and catalyzes the dephosphorylation of D-myo-inositol 1,3,4,5,6-pentakisphosphate to D-myo-inositol (1,4,5,6)-tetrakisphosphate. This results in an increased chloride channel activity, contributing to diarrhea in the host, and potentially facilitates bacterial entry into the cells [PMID 11158563, 9405634].
